L-lysine biosynthesis via DAP pathway in Shigella sonnei (strain Ss046)

Class: Amino-acid biosynthesis

Sub-pathway: (S)-tetrahydrodipicolinate from L-aspartate
Step 3 of 4: 4-hydroxy-tetrahydrodipicolinate synthase, gene dapA (SSON_2559), UniProt Q3YZ74, EC 4.3.3.7
  L-aspartate 4-semialdehyde + pyruvate = (2S,4S)-4-hydroxy-2,3,4,5-tetrahydrodipicolinate + H2O + H(+) [RHEA:34171]
  Location: Cytoplasm
  Function: Catalyzes the condensation of (S)-aspartate-beta-semialdehyde [(S)-ASA] and pyruvate to 4-hydroxy-tetrahydrodipicolinate (HTPA).
  Evidence for the pathway: by sequence model
Step 4 of 4: 4-hydroxy-tetrahydrodipicolinate reductase, gene dapB (SSON_0036), UniProt Q3Z5X9, EC 1.17.1.8
  (S)-2,3,4,5-tetrahydrodipicolinate + NAD(+) + H2O = (2S,4S)-4-hydroxy-2,3,4,5-tetrahydrodipicolinate + NADH + H(+) [RHEA:35323]
  (S)-2,3,4,5-tetrahydrodipicolinate + NADP(+) + H2O = (2S,4S)-4-hydroxy-2,3,4,5-tetrahydrodipicolinate + NADPH + H(+) [RHEA:35331]
  Location: Cytoplasm
  Evidence for the pathway: by sequence model

Sub-pathway: LL-2,6-diaminopimelate from (S)-tetrahydrodipicolinate (succinylase route)
Step 1 of 3: 2,3,4,5-tetrahydropyridine-2,6-dicarboxylate N-succinyltransferase, gene dapD (SSON_0178), UniProt Q3Z5J2, EC 2.3.1.117
  (S)-2,3,4,5-tetrahydrodipicolinate + succinyl-CoA + H2O = (S)-2-succinylamino-6-oxoheptanedioate + CoA [RHEA:17325]
  Location: Cytoplasm
  Evidence for the pathway: by sequence model
Step 3 of 3: Succinyl-diaminopimelate desuccinylase, gene dapE (SSON_2552), UniProt Q3YZ81, EC 3.5.1.18
  N-succinyl-(2S,6S)-2,6-diaminopimelate + H2O = (2S,6S)-2,6-diaminopimelate + succinate [RHEA:22608]
  Cofactors: Zn(2+), Co(2+)
  Function: Catalyzes the hydrolysis of N-succinyl-L,L-diaminopimelic acid (SDAP), forming succinate and LL-2,6-diaminopimelate (DAP), an intermediate involved in the bacterial biosynthesis of lysine and meso-diaminopimelic acid, an essential component of bacterial cell walls.
  Evidence for the pathway: by sequence model
